Pathway figure: TLR signaling pathways
Paper: Toll-Like Receptors and Myocardial Inflammation. Yan Feng, et al. Int J Inflam. 2011;2011:170352. PMC3182762, F1
Candidate Homo sapiens genes, from OCR of the figure and alias matching: IRAK4, TRAF6, TAB2, IRF7, TIRAP
Candidate Mus musculus genes, from OCR of the figure and alias matching: Irak4, Traf6, Tab2, Irf7, Tirap

Caption: TLR signaling pathways. Upon respective ligands binding, TLRs form homo- or heterodimers and recruit one or more adaptor proteins, namely, MyD88, MAL/TIRAP, TRIF, or TRAM, to the cytoplasmic domains of the receptors through homophilic interactions between Toll/IL-1 receptor (TIR) domains present in each receptor and each adaptor. All TLRs with exception of TLR3 use the common MyD88-dependent pathway. TIRAP acts as a bridge to recruit MyD88 to TLR2 and TLR4 signaling, whereas TRIF is used in TLR3 signaling and, in association with TRAM, in TLR4 signaling. In MyD88-dependent pathway, MyD88 associates with IRAK4, IRAK1, and/or IRAK2. IRAK4 in turn phosphorylates IRAK1 and/or IRAK2 and promotes their association with TRAF6, which serves as a platform to recruit and activate the kinase TAK1. Activated TAK1 activates the IKK complex, composed of IKKα, IKKβ, and NEMO (IKKγ), which in turn catalyzes phosphorylation and subsequent degradation of IκB. IκB degradation lets NF-κB (i.e., p50/p65) free to translocate from the cytoplasma to the nucleus, where it activates multiple gene expression. The transcription factor IRF7 is activated as the downstream signaling molecule of TLR 7, 8, and 9. It is directly phosphorylated by IRAK1 and then translocates into the nucleus to induce the expression of type I IFN and IFN-inducible genes. In the Trif-dependent pathway, Trif interacts with TRAF3 to activate TBK1 and IKKi, resulting in the dimerization and activation of IRF3, which then translocates into the nucleus activating the transcription of type I IFN and IFN-inducible genes.
